MNXR155683: UDP-Glucuronosyltransferase (UGT) cytosolic (deoxycholic acid)

Reaction: UDP (MNXM1102128) + deoxycholic acid 3-glucuronide (MNXM1137658) = UDP-alpha-D-glucuronate (MNXM1104890) + H(+) (MNXM1) + deoxycholate (MNXM738432)
Mass and charge balanced.
Compounds:
- UDP (MNXM1102128; chebi:58223), C9H11N2O12P2, charge -3, SMILES O=C1C=CN([C@@H]2O[C@H](COP(=O)([O-])OP(=O)([O-])[O-])[C@@H](O)[C@H]2O)C(=O)N1
- deoxycholic acid 3-glucuronide (MNXM1137658; chebi:145757), C30H48O10, charge 0, SMILES C[C@H](CCC(=O)O)[C@H]1CC[C@H]2[C@@H]3CC[C@@H]4C[C@H](O[C@@H]5O[C@H](C(=O)O)[C@@H](O)[C@H](O)[C@H]5O)CC[C@]4(C)[C@H]3C[C@H](O)[C@]12C
- UDP-alpha-D-glucuronate (MNXM1104890; chebi:58052), C15H19N2O18P2, charge -3, SMILES O=C1C=CN([C@@H]2O[C@H](COP(=O)([O-])OP(=O)([O-])O[C@H]3O[C@H](C(=O)[O-])[C@@H](O)[C@H](O)[C@H]3O)[C@@H](O)[C@H]2O)C(=O)N1
- H(+) (MNXM1; mnx:PROTON), H, charge 1, SMILES [H+]
- deoxycholate (MNXM738432; chebi:23614), C24H39O4, charge -1, SMILES C[C@H](CCC(=O)[O-])[C@H]1CC[C@H]2[C@@H]3CC[C@@H]4C[C@H](O)CC[C@]4(C)[C@H]3C[C@H](O)[C@]12C

The same reaction in each source database:
- BiGG DCA3GSc (UDP-Glucuronosyltransferase (UGT) cytosolic (deoxycholic acid)): UDP C9H11N2O12P2 + Deoxycholic acid-3glucuronide, CDA-3G = UDP-D-glucuronate + Deoxycholate
- BiGG DCA3GSr (UDP-Glucuronosyltransferase (UGT) ER (deoxycholic acid)): UDP C9H11N2O12P2 + Deoxycholic acid-3glucuronide, CDA-3G = UDP-D-glucuronate + Deoxycholate
- VMH DCA3GSc: UDP-D-glucuronate + deoxycholic acid => UDP + Deoxycholic acid-3glucuronide, CDA-3G
- VMH DCA3GSr: UDP-D-glucuronate + deoxycholic acid => UDP + Deoxycholic acid-3glucuronide, CDA-3G
